MNXR156025: D tyrosine reversible transport via proton symport periplasm

Reaction: PMF [side 1] + D Tyrosine [side 1] = PMF [side 2] + D Tyrosine [side 2]
Mass and charge balanced. Transport between compartments.
Compounds:
- PMF (MNXM01; mnx:PMF), H, charge 1, SMILES [H+]
- D Tyrosine (MNXM1094332; biggM:tyr__D)

The same reaction in each source database:
- BiGG DTYRt2rpp (D tyrosine reversible transport via proton symport periplasm): H+ [cytosol] + D Tyrosine [cytosol] = H+ [periplasm] + D Tyrosine [periplasm]
